Reaction: 2 H(+) + pyruvate + NADPH = methylglyoxal + NADP(+) + H2O
Mass and charge balanced.

The same reaction in each source database:
- BiGG: 2 H+ + Nicotinamide adenine dinucleotide phosphate - reduced + Pyruvate = H2O H2O + Methylglyoxal + Nicotinamide adenine dinucleotide phosphate
- KEGG: Methylglyoxal + NADP+ + H2O <=> Pyruvate + NADPH + H+
- MetaCyc: methylglyoxal + NADP+ + H2O => 2 H+ + pyruvate + NADPH
- SABIO-RK: H2O + NADP+ + Methylglyoxal = Pyruvate + H+ + NADPH
- ModelSEED: H2O + NADP + 2-Oxopropanal = NADPH + Pyruvate + 2 H+
- VMH: Water + Nicotinamide adenine dinucleotide phosphate + methylglyoxal => 2 h + Pyruvate + Nicotinamide adenine dinucleotide phosphate - reduced

Names: Aldose reductase; 2-oxopropanal:NADP+ oxidoreductase; 2-Oxopropanal:NADP+ oxidoreductase; R00205; aminobutyraldehyde dehydrogenase; 2-oxoaldehyde dehydrogenase (NAD(+)); 2-oxoaldehyde dehydrogenase (NADP(+))
EC numbers: 1.2.1.19 (aminobutyraldehyde dehydrogenase); 1.2.1.23 (2-oxoaldehyde dehydrogenase (NAD(+))); 1.2.1.49 (2-oxoaldehyde dehydrogenase (NADP(+)))
Source identifiers: BiGG ALR, KEGG R00205, MetaCyc RXN-8639, SABIO-RK 521, ModelSEED rxn00150, VMH r0055
MetaNetX MNXR95787
